A drug

## Properties
  Formula: C24H23F3N2O2
  Exact mass: 428.1712
  Mol weight: 428.45

## Efficacy
  Glucocorticoid receptor modulator, Mineralocorticoid receptor antagonist

## Targets
  NR3C1 (GR)
  NR3C2 (MR)

## Pathways of the targets
  Neuroactive ligand-receptor interaction (hsa04080)
  Aldosterone-regulated sodium reabsorption (hsa04960)

This drug is Miricorilant (USAN/INN).
KEGG drug D11667

## Classification
  Target-based classification of drugs > Nuclear receptors > Estrogen like receptors > 3-Ketosteroid receptor > NR3C1 (GR)
  Target-based classification of drugs > Nuclear receptors > Estrogen like receptors > 3-Ketosteroid receptor > NR3C2 (MR)

## Comment
  Treatment of metabolic disorders, especially antipsychotic-induced weight gain

## Cross-references
  CAS: 1400902-13-7
  PubChem: 405226534
